Organism: Homo sapiens

Regulation collected from pathway and interaction resources:
TP53 (Cellular tumor antigen p53) activates [this gene product] [DIP, HINT, HPRD, IntAct, Lit-BM-17, SPIKE, Wang; PMID 23063560, 9472015, 11106654, 11748221, 16713569]
PRKCZ (Protein kinase C zeta type) acts on [this gene product] [PhosphoSite; PMID 19506549, 22750245, 23782844, 24863048]
TAF1 (Transcription initiation factor TFIID subunit 1) acts on [this gene product] [HPRD, PhosphoPoint, SPIKE; PMID 11748221, 9880542, 16713569]
BECN1 (Beclin-1) activates [this gene product] [ARN; PMID 20819940]
CAMK4 (Calcium/calmodulin-dependent protein kinase type IV) activates [this gene product] [SIGNOR; PMID 18802105]
CSNK1A1 (Casein kinase I isoform alpha) acts on [this gene product] [HPRD, PhosphoPoint, SPIKE; PMID 12062430]
LY96 (Lymphocyte antigen 96) activates [this gene product] [SIGNOR; PMID 25559892]
MYC (Myc proto-oncogene protein) activates [this gene product] [SPIKE; PMID 17093053]
PRKCA (Protein kinase C alpha type) acts on [this gene product] [HPRD, PhosphoPoint; PMID 10617144]
PRKDC (DNA-dependent protein kinase catalytic subunit) acts on [this gene product] [HPRD, PhosphoPoint; PMID 9722660]
Signalling regulators without a cited paper, each inhibits [this gene product]: ADCYAP1, SERPINC1 [Wang]
Signalling regulators without a cited paper, each activates [this gene product]: DFFB, TNF [Wang]
E2F4 (Transcription factor E2F4) induces transcription of [this gene product] [DoRothEA-A, HTRIdb, PAZAR, ReMap, RegNetwork, TRED, DoRothEA confidence A; PMID 17531812]
FOXP3 (Forkhead box protein P3) regulates transcription of [this gene product] [HTRIdb; PMID 20554955]
GATA2 (Endothelial transcription factor GATA-2) induces transcription of [this gene product] [DoRothEA-A, ORegAnno, PAZAR, DoRothEA confidence A; PMID 22951020]
KLF4 (Krueppel-like factor 4) induces transcription of [this gene product] [ExTRI, NTNU.Curated; PMID 18197146]
NFIC (Nuclear factor 1 C-type) induces transcription of [this gene product] [RegNetwork, TRED, TRRUST, DoRothEA confidence A; PMID 11245470]
Transcription factors without a cited paper, each regulates transcription of [this gene product]: CEBPA [PAZAR, RegNetwork, TRED, DoRothEA confidence A]; E2F1 [ReMap, RegNetwork, TRED, DoRothEA confidence B]
hsa-miR-22-3p targets the mRNA of [this gene product] [miRTarBase, ncRDeathDB; PMID 23303785, 24609901, 24752578]
hsa-miR-129 targets the mRNA of [this gene product] [miRTarBase; PMID 26720492, 27191994]
hsa-miR-142-3p targets the mRNA of [this gene product] [miRTarBase; PMID 26617792, 26721185]
hsa-miR-22-5p targets the mRNA of [this gene product] [ncRDeathDB; PMID 24609901, 24752578]
hsa-miR-548b-3p targets the mRNA of [this gene product] [miRTarBase; PMID 31417317, 33750228]
hsa-let-7f-1* targets the mRNA of [this gene product] [ncRDeathDB; PMID 25014664]
hsa-miR-1179 targets the mRNA of [this gene product] [miRTarBase; PMID 31951855]
hsa-miR-129* targets the mRNA of [this gene product] [ncRDeathDB; PMID 25772485]
hsa-miR-129-3p targets the mRNA of [this gene product] [ncRDeathDB; PMID 25772485]
hsa-miR-153-3p targets the mRNA of [this gene product] [miRTarBase; PMID 26633009]
hsa-miR-188 targets the mRNA of [this gene product] [miRTarBase; PMID 33176595]
hsa-miR-205-5p targets the mRNA of [this gene product] [miRTarBase; PMID 26183718]
hsa-miR-218 targets the mRNA of [this gene product] [miRTarBase; PMID 24247270]
hsa-miR-29b targets the mRNA of [this gene product] [miRTarBase; PMID 33527767]
hsa-miR-300 targets the mRNA of [this gene product] [miRTarBase; PMID 31872385]
hsa-miR-34c-5p targets the mRNA of [this gene product] [miRTarBase; PMID 32157741]
hsa-miR-519d-3p targets the mRNA of [this gene product] [miRTarBase; PMID 32602212]
hsa-miR-574-5p targets the mRNA of [this gene product] [miRTarBase; PMID 33202146]
Small molecules without a cited paper, each acts on [this gene product]: 5755 [CancerDrugsDB]
Phosphorylation at Ser39 by PRKCZ [PhosphoSite]
Phosphorylation at Ser53 by PRKCZ [PhosphoSite]
Phosphorylation at Ser181 by PRKCZ [PhosphoSite]
Binding partners, no direction known: APEX1 [SPIKE; PMID 17803946]; AR [HPRD, SPIKE; PMID 11748221, 9671457, 16713569]; CETN2+RAD23B+XPC [SPIKE; PMID 19446504]; CRMP1 [HPRD, SPIKE; PMID 16169070]; ERG28 [HPRD, SPIKE; PMID 16169070]; FEN1 [SPIKE; PMID 17803946]; HMGB2 [Cui2007, Wang]; HNRNPK [HINT, HPRD, SPIKE; PMID 11748221, 16713569]; HNRNPU [HINT, IntAct; PMID 31694235]; KRT7 [BioGRID, HINT, IntAct; PMID 31694235, 32867128, 29721183]; LRIF1 [HPRD, SPIKE; PMID 16169070]; MSH2+MSH6 [SPIKE; PMID 15014079]; PARP1 [BioGRID, HINT; PMID 29721183, 28190768]; PLAT [HPRD, SPIKE; PMID 1909331, 8366113, 16189514]; POLB [SPIKE; PMID 17803946]; POU5F1 [BioGRID, HPRD; PMID 11099378]; RB1 [HPRD, SPIKE; PMID 11748221, 16189514]; RELA [BioGRID, HPRD, SPIKE; PMID 12665595, 16189514]; RSF1 [HINT, IntAct; PMID 31694235, 32867128]; SRSF3 [HINT, IntAct; PMID 31694235]; TBP [BioGRID, HINT, HPRD, SPIKE; PMID 8006019, 9880542, 16713569]; TLE1 [HPRD, SPIKE; PMID 11748221, 16189514]; TLE5 [HPRD, SPIKE; PMID 11748221, 16713569]; TOP2A [Cui2007, Wang]; TP73 [HPRD, SPIKE; PMID 11748232, 17145710]; UNC119 [HPRD, SPIKE; PMID 16169070]

Intercellular roles and location: ecm, extracellular, intracellular, plasma membrane, receptor, secreted
NetPath pathways: Advanced glycation end-products (AGE/RAGE); Androgen receptor (AR); Tumor necrosis factor (TNF) alpha

Target: HMGB1
Identifier: P09429
Protein name: High mobility group protein B1